ECO-0501 biosynthetic gene cluster from Amycolatopsis keratiniphila (MIBiG BGC0002098)

Organism: Amycolatopsis keratiniphila (NCBI taxon 129921)
Biosynthetic class: PKS
Locus: CP003410.1, positions 3150830-3251873. Evidence linking the locus to the compound: Knock-out studies; Gene expression correlated with compound production
Annotation: completeness unknown, quality questionable.

Compounds
- ECO-0501: SMILES CC(CCC/C=C/C(C)C/C=C/CCCN(C)C(=N)N)/C=C(\C)/C(C(C)/C=C/C=C/C=C/C=C/C=C(\C)/C(=O)NC1=C(CCC1=O)O)O[C@H]2[C@@H]([C@H]([C@@H]([C@H](O2)C(=O)O)O)O)O; bioactivity: antifungal; database ids npatlas:NPA015568

Genes, in cluster order
- AORI_2931 (AGM05517.1): putative multi-domain non-ribosomal peptide synthetase
- AORI_2932 (AGM05518.1): hypothetical protein
- AORI_2933 (AGM05519.1): tryptophan 2-monooxygenase
- AORI_2934 (AGM05520.1): integral membrane protein
- AORI_2935 (AGM05521.1): two-component system response regulator. predicted role: regulatory
- AORI_2936 (AGM05522.1): signal transduction histidine kinase. predicted role: regulatory
- AORI_2937 (AGM05523.1): thioesterase. predicted role: biosynthetic, additional; domain order Thioesterase
- AORI_2938 (AGM05524.1): hypothetical protein
- ugd (AORI_2939, AGM05525.1): UDPglucose 6-dehydrogenase. predicted role: biosynthetic, additional
- AORI_2940 (AGM05526.1): hypothetical protein. predicted role: biosynthetic, additional; domains MGT
- AORI_2941 (AGM05527.1): AMP-dependent synthetase and ligase. predicted role: biosynthetic, additional; domain order AMP-binding
- AORI_2942 (AGM05528.1): 5-aminolevulinate synthase. predicted role: biosynthetic, additional; domain order Aminotran_1_2
- fadD (AORI_2943, AGM05529.1): long-chain acyl-CoA synthetase. predicted role: biosynthetic, additional; domain order AMP-binding
- AORI_2944 (AGM05530.1): hypothetical protein
- aveA (AORI_2945, AGM05531.1): type I polyketide synthase. predicted role: biosynthetic; domain order PKS_PP - PKS_KS(Modular-KS) - PKS_AT - PKS_DH - PKS_KR - PKS_PP - PKS_KS(Modular-KS) - PKS_AT - PKS_DH - PKS_ER - PKS_KR - PKS_PP - PKS_Docking_Cterm
- AORI_2946 (AGM05532.1): beta-ketoacyl synthase. predicted role: biosynthetic; domain order PKS_KS(Modular-KS) - PKS_AT - PKS_DH - PKS_KR - PKS_PP - PKS_KS(Modular-KS) - PKS_AT - PKS_DH - PKS_ER - PKS_KR - PKS_PP - PKS_KS(Modular-KS) - PKS_AT - PKS_DH - PKS_ER - PKS_KR - ACP - PKS_Docking_Cterm
- AORI_2947 (AGM05533.1): type I polyketide synthase. predicted role: biosynthetic; domain order PKS_Docking_Nterm - PKS_KS(Modular-KS) - PKS_AT - PKS_DH - PKS_KR - PKS_PP - PKS_Docking_Cterm
- AORI_2948 (AGM05534.1): modular polyketide synthase. predicted role: biosynthetic; domain order PKS_Docking_Nterm - PKS_KS(Modular-KS) - PKS_AT - PKS_KR - ACP - PKS_KS(Modular-KS) - PKS_AT - PKS_DH - PKS_KR - PKS_PP - PKS_Docking_Cterm
- aveA (AORI_2949, AGM05535.1): modular polyketide synthase. predicted role: biosynthetic; domain order PKS_Docking_Nterm - PKS_KS(Modular-KS) - PKS_AT - PKS_DH - PKS_KR - PKS_PP - PKS_KS(Modular-KS) - PKS_AT - PKS_DH - PKS_KR - PKS_PP - PKS_KS(Modular-KS) - PKS_AT - PKS_DH - PKS_KR - PKS_PP - PKS_Docking_Cterm
- AORI_2950 (AGM05536.1): type I polyketide synthase. predicted role: biosynthetic; domain order PKS_Docking_Nterm - PKS_KS(Modular-KS) - PKS_AT - PKS_DH - PKS_KR - PKS_PP - Thioesterase
- AORI_2951 (AGM05537.1): (acyl-carrier-protein)S-malonyltransferase-like protein. predicted role: biosynthetic, additional; domain order PKS_AT
- AORI_2952 (AGM05538.1): hypothetical protein. predicted role: biosynthetic, additional; domain order AMP-binding
- AORI_2953 (AGM05539.1): hypothetical protein
- AORI_2954 (AGM05540.1): thioesterase. predicted role: biosynthetic, additional; domain order Thioesterase
- AORI_2955 (AGM05541.1): hypothetical protein
- AORI_2956 (AGM05542.1): AraC family transcriptional regulator
- AORI_2957 (AGM05543.1): hypothetical protein
- AORI_2958 (AGM05544.1): lysine exporter protein LysE/YggA. predicted role: transport
- AORI_2959 (AGM05545.1): coenzyme F420-dependent N5 N10-methylene tetrahydromethanopterin reductase-like protein. predicted role: biosynthetic, additional
- AORI_2960 (AGM05546.1): hypothetical protein
- AORI_2961 (AGM05547.1): SAM-dependent methyltransferase. predicted role: biosynthetic, additional
- AORI_2962 (AGM05548.1): hypothetical protein
- AORI_2963 (AGM05549.1): hypothetical protein
- AORI_2964 (AGM05550.1): hypothetical protein
- AORI_2965 (AGM05551.1): AraC family transcriptional regulator. predicted role: regulatory
- AORI_2966 (AGM05552.1): hypothetical protein
- AORI_2967 (AGM05553.1): hypothetical protein
- AORI_2968 (AGM05554.1): ABC transporter ATP-binding protein. predicted role: transport
- AORI_2969 (AGM05555.1): peptide/nickel transport system permease protein. predicted role: transport
- AORI_2970 (AGM05556.1): peptide/nickel transport system permease protein. predicted role: transport
- AORI_2971 (AGM05557.1): peptide/nickel transport system substrate-binding protein. predicted role: transport

References: PMID 17136886, doi:10.1038/ja.2006.74, doi:10.1128/aem.01838-22